Organism: Toxoplasma gondii ME49
Source: Library of Apicomplexan Metabolic Pathways (LAMP)

Enzymes:
- 2-methylcitrate synthase; EC Number: 2.3.3.5; Gene id: TGME49_263130; Protein localisation: Cytosol; Cytoskeleton; Localisation data source: GO annotation; Previous publication
- 2-methylisocitrate lyase; EC Number: 4.1.3.30; Gene id: TGME49_293810; Protein localisation: Cytosol; Localisation data source: Previous publication
- aconitate hydratase; EC Number: 4.2.1.3; Gene id: TGME49_226730; Protein localisation: Apicoplast; Mitochondrion; Localisation data source: Apiloc; Previous publication
- 2-methylcitrate dehydratase; EC Number: 4.2.1.79; Gene id: TGME49_213680; Protein localisation: Cytosol; Localisation data source: Previous publication
- Pyruvate carboxylase; EC Number: 6.4.1.1; Gene id: TGME49_284190; Protein localisation: Apicoplast; Localisation data source: Previous publication

The pathway described above is: 2-Methylcitrate cycle

Many organisms can provide a carbon source in the form of acetyl-CoA for fatty acid biosynthesis via the tricarboxylic acid (citrate) shuttle (TCA cycle). Mitochondrial pyruvate dehydrogenase is absent and the complex is localised to the apicoplast in apicomplexans such as Plasmodium, Toxoplasma and Neospora. This suggests that the TCA cycle depends on other oxidation/degradation pathways rather than glycolysis-derived pyruvate for acetyl-CoA. The enzymes for the complete Leucine, isoleucine and valine degradation pathway are present in the Toxoplasma gondii genome. The degradation of isoleucine and valine leads to the production of propionyl-CoA, which is toxic and inhibits cell growth [1]. The methyl-citrate cycle, a pathway present in bacteria and fungi, can metabolise propionyl-CoA into pyruvate that can be used as a source of carbon [2]. The genes for the enzymes catalysing this 2-methylcitrate cycle are present in T. gondii [3]. It is suggested to be a mitochondrial pathway as it shares enzymes with the citrate cycle. Except aconitate hydratase, a common enzyme of both the 2-methylcitrate cycle and the citrate cycle, other enzymes are not predicted to be targeted to the mitochondria by the bioinformatics tools available (see below).

Sources and fates of metabolites:
- substrate Propanoyl-CoA, from Leucine, isoleucine and valine metabolism
- product Succinate, used in Tricarboxylic acid (TCA) cycle
